Equation: 2 Fe(III)-[leghemoglobin] + NADH = 2 Fe(II)-[leghemoglobin] + NAD(+) + H(+)
Left side:
- 2 x Fe(III)-[leghemoglobin]: GENERIC:13792; reactive part Fe(3+) (CHEBI:29034)
- NADH [NADH(2−)]: CHEBI:57945; formula C21H27N7O14P2, charge -2; SMILES NC(=O)C1=CN([C@@H]2O[C@H](COP(=O)([O-])OP(=O)([O-])OC[C@H]3O[C@@H](n4cnc5c(N)ncnc54)[C@H](O)[C@@H]3O)[C@@H](O)[C@H]2O)C=CC1
Right side:
- 2 x Fe(II)-[leghemoglobin]: GENERIC:13793; reactive part Fe(2+) (CHEBI:29033)
- NAD(+) [NAD(1−)]: CHEBI:57540; formula C21H26N7O14P2, charge -1; SMILES NC(=O)c1ccc[n+]([C@@H]2O[C@H](COP(=O)([O-])OP(=O)([O-])OC[C@H]3O[C@@H](n4cnc5c(N)ncnc54)[C@H](O)[C@@H]3O)[C@@H](O)[C@H]2O)c1
- H(+) [hydron]: CHEBI:15378; formula H, charge 1; SMILES [H+]
Reaction SMILES (left to right): [Fe+3].[Fe+3].NC(=O)C1=CN([C@@H]2O[C@H](COP(=O)([O-])OP(=O)([O-])OC[C@H]3O[C@@H](N4C=NC5=C4N=CN=C5N)[C@H](O)[C@@H]3O)[C@@H](O)[C@H]2O)C=CC1>>[Fe+2].[Fe+2].NC(=O)C1=CC=C[N+]([C@@H]2O[C@H](COP(=O)([O-])OP(=O)([O-])OC[C@H]3O[C@@H](N4C=NC5=C4N=CN=C5N)[C@H](O)[C@@H]3O)[C@@H](O)[C@H]2O)=C1.[H+]
Status: approved, chemically balanced.

Enzymes curated in Swiss-Prot (2 proteins, 2 organisms):
- Vigna unguiculata (Cowpea): FLBR (Q9SPB1; experimental; PMID:10729615)
- Glycine max (Soybean) (Glycine hispida): FLBR (Q41219)

Literature: PMID:10729615, PMID:6539095

Enzyme classification: EC 1.6.2.6, leghemoglobin reductase
Gene Ontology function: GO:0015043 leghemoglobin reductase [NAD(P)H] activity
Cross-references: MetaCyc LEGHEMOGLOBIN-REDUCTASE-RXN; KEGG R00101
Rhea entry RHEA:16161.
